Organism: Mus musculus
Source: PhosphoSitePlus regulatory sites

Modified sites with a known effect (4):
- S5 phosphorylation: ___MDTEsQYSGYSY | function: activity, induced; protein stabilization | PMID 21316585
- S82 phosphorylation: VTGTSEHsISHDDLT | domain Strabismus | function: activity, induced; protein stabilization | PMID 21316585
- S84 phosphorylation: GTSEHSIsHDDLTRI | domain Strabismus | function: activity, induced; protein stabilization | PMID 21316585
- S464 phosphorylation: AKQWTLVsEEPVTNG | domain Strabismus | function: protein stabilization | PMID 21316586

Protein: Vangl2 (VANGL planar cell polarity 2)
Protein type: Adaptor/scaffold; Membrane protein, integral; Membrane protein, multi-pass
UniProt: Q91ZD4
